Relations of Homo sapiens CCDC198 in Comparative Toxicogenomics Database, through Pathway Commons

CCDC198 is affected by 2,3,7,8-tetrachlorodibenzodioxine [PMID 20106945]; Arsenic Trioxide [PMID 15761015]; N-Nitrosopyrrolidine [PMID 32234424]; Vincristine [PMID 23649840]; aflatoxin B1 [PMID 20106945, 27153756]; all-trans-retinoic acid [PMID 21934132]; benzo[a]pyrene [PMID 20106945, 27901495]; bisphenol F [PMID 31601247]; butanal [PMID 26079696]; cyclosporin A [PMID 20106945]; ethyl methanesulfonate [PMID 23649840]; formaldehyde [PMID 23649840]; fulvestrant [PMID 31601247]; methyl methanesulfonate [PMID 23649840]; paracetamol [PMID 21420995, 29067470]; sodium arsenite [PMID 29301061]; tris(2-butoxyethyl) phosphate [PMID 29024780].